MNXR168607: long-chain acyl-CoA omega-monooxygenase

Reaction: reduced [NADPH--hemoprotein reductase] + (9Z)-octadecenoyl-CoA + O2 = oxidized [NADPH--hemoprotein reductase] + (9Z)-18-hydroxyoctadecenoyl-CoA + H2O
Not balanced or not checked.
Compounds:
- reduced [NADPH--hemoprotein reductase] (MNXM1090405; rheaG:11964)
- (9Z)-octadecenoyl-CoA (MNXM1364155; chebi:57387), C39H64N7O17P3S, charge -4, SMILES CCCCCCCC/C=C\CCCCCCCC(=O)SCCNC(=O)CCNC(=O)[C@H](O)C(C)(C)COP(=O)([O-])OP(=O)([O-])OC[C@H]1O[C@@H](N2C=NC3=C2N=CN=C3N)[C@H](O)[C@@H]1OP(=O)([O-])[O-]
- O2 (MNXM735438; chebi:15379), O2, charge 0, SMILES O=O
- oxidized [NADPH--hemoprotein reductase] (MNXM1090406; rheaG:11965)
- (9Z)-18-hydroxyoctadecenoyl-CoA (MNXM145831; chebi:86044), C39H64N7O18P3S, charge -4, SMILES CC(C)(COP(=O)([O-])OP(=O)([O-])OC[C@H]1O[C@@H](N2C=NC3=C2N=CN=C3N)[C@H](O)[C@@H]1OP(=O)([O-])[O-])[C@@H](O)C(=O)NCCC(=O)NCCSC(=O)CCCCCCC/C=C\CCCCCCCCO
- H2O (WATER; mnx:WATER), H2O, charge 0, SMILES [H]O[H]
EC numbers: 1.14.14.129 (long-chain acyl-CoA omega-monooxygenase)

The same reaction in each source database:
- Rhea 45072: (9Z)-octadecenoyl-CoA + reduced [NADPH--hemoprotein reductase] + O2 = (9Z)-18-hydroxyoctadecenoyl-CoA + oxidized [NADPH--hemoprotein reductase] + H2O + H(+)
